PMID:25333455 mouse
GO-CAM causal activity model. Organism: Mus musculus.
Gene products: Alb, Cers2, Mir694, Tnfaip3

Activities:
1. activity of Cers2 [PMID 25333455]
   part of: vesicle budding from membrane (occurs in hepatocyte) [PMID 25333455]

2. activity of Cers2 [PMID 25333455]
   part of: gene expression (occurs in liver; input Mir694; input Alb; input Tnfaip3) [PMID 25333455]

3. activity of Cers2 [PMID 25333455]
   part of: response to wounding [PMID 25333455]